# Csnk2a1 (casein kinase 2 alpha 1)

Organism: Bos taurus
Source: PhosphoSitePlus kinase-substrate dataset
Notation: residue and position, then seven residues on each side, with modifiable residues in lower case

Substrates (1):
- PTMA (prothymosin alpha): T13 VDtSSEIttKDLKEK in Prothymosin (in vitro, rat kinase); T14 DtSSEIttKDLKEKK in Prothymosin (in vitro, rat kinase); T8 MSDAAVDtSSEIttK in Prothymosin (in vitro, rat kinase)
